Transferring the dihydrocostunolide and dihydroparthenolide biosynthetic pathways from Tanacetum parthenium to Nicotiana benthamiana
Metabolic engineering in Nicotiana benthamiana. Karim Farmanpour Kalalagh, et al. aBIOTECH. 2025 Dec;6(4). PMC12647474, F2

Transferring the dihydrocostunolide and dihydroparthenolide biosynthetic pathways from Tanacetum parthenium to Nicotiana benthamiana. CTS, costunolide synthase; DBR2, artemisinic aldehyde Δ11 (13) double-bond reductase 2; GAO, germacrene A oxidase; MVA, mevalonate; PTS, parthenolide synthase
